MNXR104633: Succinate:fumarate antiporter

Reaction: succinate (MNXM25) [side 1] + fumarate (MNXM737340) [side 2] = succinate (MNXM25) [side 2] + fumarate (MNXM737340) [side 1]
Mass and charge balanced. Transport between compartments.

The same reaction in each source database:
- BiGG SUCFUMt (Succinate:fumarate antiporter): Fumarate [cytosol] + Succinate [extracellular] = Succinate [cytosol] + Fumarate [extracellular]
- BiGG SUCFUMthr (Succinate-fumarate antiport, chloroplast): Fumarate [cytosol] + Succinate [chloroplast] = Succinate [cytosol] + Fumarate [chloroplast]
- BiGG SUCFUMtm (Succinate fumarate transport mitochondrial): Fumarate [cytosol] + Succinate [mitochondrion] = Succinate [cytosol] + Fumarate [mitochondrion]
- BiGG SUCFUMtpp (Succinate:fumarate antiporter (periplasm)): Fumarate [cytosol] + Succinate [periplasm] = Succinate [cytosol] + Fumarate [periplasm]
- MetaCyc TRANS-RXN-106 (fumarate:succinate antiport): succinate [inside] + fumarate [outside] <=> fumarate [inside] + succinate [outside]
- Rhea 29323: fumarate(in) + succinate(out) = fumarate(out) + succinate(in)
- ModelSEED rxn09273 (TRANS-RXN-106.cp; Succinate/fumarate transporter; fumarate:succinate antiport; succinate-fumarate antiport; succinate-fumarate transport; succinate-fumarateantiporter; succinate:fumarate antiporter): Succinate [inside] + Fumarate [outside] = Succinate [outside] + Fumarate [inside]
- ModelSEED rxn09712 (Succinate/fumarate mitochondrial transporter; SFC1; Succinate/fumarate transporter; TRANS-RXN-106.cp; fumarate:succinate antiport; succinate-fumarate antiport; succinate-fumarate transport; succinate-fumarateantiporter; succinate:fumarate antiporter): Succinate [inside] + Fumarate [outside] = Succinate [outside] + Fumarate [inside]
- ModelSEED rxn10159 (succinate:fumarate antiporter; SUCFUMt; Succinate/fumarate transporter; TRANS-RXN-106.cp; fumarate:succinate antiport; succinate-fumarate antiport; succinate-fumarate transport; succinate-fumarateantiporter): Succinate [inside] + Fumarate [outside] = Succinate [outside] + Fumarate [inside]
- ModelSEED rxn34272 (succinate-fumarate antiport, chloroplast; R_SUCFUMthr; Succinate/fumarate transporter; TRANS-RXN-106.cp; fumarate:succinate antiport; succinate-fumarate antiport; succinate-fumarate transport; succinate-fumarateantiporter; succinate:fumarate antiporter): Succinate [inside] + Fumarate [outside] = Succinate [outside] + Fumarate [inside]
- VMH r0821: Fumarate [cytosol] + Succinate [mitochondrion] => Succinate [cytosol] + Fumarate [mitochondrion]
